PathWhiz transport with no transporter recorded (Mus musculus)

PS(18:1(9Z)/18:3(9Z,12Z,15Z)): Endoplasmic Reticulum Membrane => Mitochondrial Inner Membrane
PE(18:1(9Z)/18:3(9Z,12Z,15Z)): Endoplasmic Reticulum Membrane <=> Mitochondrial Inner Membrane
PS(18:1(9Z)/18:4(6Z,9Z,12Z,15Z)): Endoplasmic Reticulum Membrane => Mitochondrial Inner Membrane
PE(18:1(9Z)/18:4(6Z,9Z,12Z,15Z)): Endoplasmic Reticulum Membrane <=> Mitochondrial Inner Membrane
PS(18:1(9Z)/20:0): Endoplasmic Reticulum Membrane => Mitochondrial Inner Membrane
PE(18:1(9Z)/20:0): Endoplasmic Reticulum Membrane <=> Mitochondrial Inner Membrane
PS(18:1(9Z)/20:1(11Z)): Endoplasmic Reticulum Membrane => Mitochondrial Inner Membrane
PE(18:1(9Z)/20:1(11Z)): Endoplasmic Reticulum Membrane <=> Mitochondrial Inner Membrane
PS(18:1(9Z)/20:2(11Z,14Z)): Endoplasmic Reticulum Membrane => Mitochondrial Inner Membrane
PE(18:1(9Z)/20:2(11Z,14Z)): Endoplasmic Reticulum Membrane <=> Mitochondrial Inner Membrane
PS(18:1(9Z)/20:3(5Z,8Z,11Z)): Endoplasmic Reticulum Membrane => Mitochondrial Inner Membrane
PE(18:1(9Z)/20:3(5Z,8Z,11Z)): Endoplasmic Reticulum Membrane <=> Mitochondrial Inner Membrane
PS(18:1(9Z)/20:3(8Z,11Z,14Z)): Endoplasmic Reticulum Membrane => Mitochondrial Inner Membrane
PE(18:1(9Z)/20:3(8Z,11Z,14Z)): Endoplasmic Reticulum Membrane <=> Mitochondrial Inner Membrane
PS(18:1(9Z)/20:4(5Z,8Z,11Z,14Z)): Endoplasmic Reticulum Membrane => Mitochondrial Inner Membrane
PE(18:1(9Z)/20:4(5Z,8Z,11Z,14Z)): Endoplasmic Reticulum Membrane <=> Mitochondrial Inner Membrane
PS(18:1(9Z)/20:4(8Z,11Z,14Z,17Z)): Endoplasmic Reticulum Membrane => Mitochondrial Inner Membrane
PE(18:1(9Z)/20:4(8Z,11Z,14Z,17Z)): Endoplasmic Reticulum Membrane <=> Mitochondrial Inner Membrane
PS(18:1(9Z)/20:5(5Z,8Z,11Z,14Z,17Z)): Endoplasmic Reticulum Membrane => Mitochondrial Inner Membrane
PE(18:1(9Z)/20:5(5Z,8Z,11Z,14Z,17Z)): Endoplasmic Reticulum Membrane <=> Mitochondrial Inner Membrane
PS(18:1(9Z)/22:0): Endoplasmic Reticulum Membrane => Mitochondrial Inner Membrane
PE(18:1(9Z)/22:0): Endoplasmic Reticulum Membrane <=> Mitochondrial Inner Membrane
PS(18:1(9Z)/22:1(13Z)): Endoplasmic Reticulum Membrane => Mitochondrial Inner Membrane
PE(18:1(9Z)/22:1(13Z)): Endoplasmic Reticulum Membrane <=> Mitochondrial Inner Membrane
PS(18:1(9Z)/22:2(13Z,16Z)): Endoplasmic Reticulum Membrane => Mitochondrial Inner Membrane
PE(18:1(9Z)/22:2(13Z,16Z)): Endoplasmic Reticulum Membrane <=> Mitochondrial Inner Membrane
PS(18:1(9Z)/22:4(7Z,10Z,13Z,16Z)): Endoplasmic Reticulum Membrane => Mitochondrial Inner Membrane
PE(18:1(9Z)/22:4(7Z,10Z,13Z,16Z)): Endoplasmic Reticulum Membrane <=> Mitochondrial Inner Membrane
PS(18:1(9Z)/22:5(4Z,7Z,10Z,13Z,16Z)): Endoplasmic Reticulum Membrane => Mitochondrial Inner Membrane
PE(18:1(9Z)/22:5(4Z,7Z,10Z,13Z,16Z)): Endoplasmic Reticulum Membrane <=> Mitochondrial Inner Membrane
PS(18:1(9Z)/22:5(7Z,10Z,13Z,16Z,19Z)): Endoplasmic Reticulum Membrane => Mitochondrial Inner Membrane
PE(18:1(9Z)/22:5(7Z,10Z,13Z,16Z,19Z)): Endoplasmic Reticulum Membrane <=> Mitochondrial Inner Membrane
PS(18:1(9Z)/22:6(4Z,7Z,10Z,13Z,16Z,19Z)): Endoplasmic Reticulum Membrane => Mitochondrial Inner Membrane
PE(18:1(9Z)/22:6(4Z,7Z,10Z,13Z,16Z,19Z)): Endoplasmic Reticulum Membrane <=> Mitochondrial Inner Membrane
PS(18:1(9Z)/24:0): Endoplasmic Reticulum Membrane => Mitochondrial Inner Membrane
PE(18:1(9Z)/24:0): Endoplasmic Reticulum Membrane <=> Mitochondrial Inner Membrane
PS(18:1(9Z)/24:1(15Z)): Endoplasmic Reticulum Membrane => Mitochondrial Inner Membrane
PE(18:1(9Z)/24:1(15Z)): Endoplasmic Reticulum Membrane <=> Mitochondrial Inner Membrane
PS(18:2(9Z,12Z)/18:2(9Z,12Z)): Endoplasmic Reticulum Membrane => Mitochondrial Inner Membrane
PE(18:2(9Z,12Z)/18:2(9Z,12Z)): Endoplasmic Reticulum Membrane <=> Mitochondrial Inner Membrane
PS(18:2(9Z,12Z)/18:3(6Z,9Z,12Z)): Endoplasmic Reticulum Membrane => Mitochondrial Inner Membrane
PE(18:2(9Z,12Z)/18:3(6Z,9Z,12Z)): Endoplasmic Reticulum Membrane <=> Mitochondrial Inner Membrane
PS(18:2(9Z,12Z)/18:3(9Z,12Z,15Z)): Endoplasmic Reticulum Membrane => Mitochondrial Inner Membrane
PE(18:2(9Z,12Z)/18:3(9Z,12Z,15Z)): Endoplasmic Reticulum Membrane <=> Mitochondrial Inner Membrane
PS(18:2(9Z,12Z)/18:4(6Z,9Z,12Z,15Z)): Endoplasmic Reticulum Membrane => Mitochondrial Inner Membrane
PE(18:2(9Z,12Z)/18:4(6Z,9Z,12Z,15Z)): Endoplasmic Reticulum Membrane <=> Mitochondrial Inner Membrane
PS(18:2(9Z,12Z)/20:0): Endoplasmic Reticulum Membrane => Mitochondrial Inner Membrane
PE(18:2(9Z,12Z)/20:0): Endoplasmic Reticulum Membrane <=> Mitochondrial Inner Membrane
PS(18:2(9Z,12Z)/20:1(11Z)): Endoplasmic Reticulum Membrane => Mitochondrial Inner Membrane
PE(18:2(9Z,12Z)/20:1(11Z)): Endoplasmic Reticulum Membrane <=> Mitochondrial Inner Membrane
PS(18:2(9Z,12Z)/20:2(11Z,14Z)): Endoplasmic Reticulum Membrane => Mitochondrial Inner Membrane
PE(18:2(9Z,12Z)/20:2(11Z,14Z)): Endoplasmic Reticulum Membrane <=> Mitochondrial Inner Membrane
PS(18:2(9Z,12Z)/20:3(5Z,8Z,11Z)): Endoplasmic Reticulum Membrane => Mitochondrial Inner Membrane
PE(18:2(9Z,12Z)/20:3(5Z,8Z,11Z)): Endoplasmic Reticulum Membrane <=> Mitochondrial Inner Membrane
PS(18:2(9Z,12Z)/20:3(8Z,11Z,14Z)): Endoplasmic Reticulum Membrane => Mitochondrial Inner Membrane
PE(18:2(9Z,12Z)/20:3(8Z,11Z,14Z)): Endoplasmic Reticulum Membrane <=> Mitochondrial Inner Membrane
PS(18:2(9Z,12Z)/20:4(5Z,8Z,11Z,14Z)): Endoplasmic Reticulum Membrane => Mitochondrial Inner Membrane
PE(18:2(9Z,12Z)/20:4(5Z,8Z,11Z,14Z)): Endoplasmic Reticulum Membrane <=> Mitochondrial Inner Membrane
PS(18:2(9Z,12Z)/20:4(8Z,11Z,14Z,17Z)): Endoplasmic Reticulum Membrane => Mitochondrial Inner Membrane
PE(18:2(9Z,12Z)/20:4(8Z,11Z,14Z,17Z)): Endoplasmic Reticulum Membrane <=> Mitochondrial Inner Membrane
PS(18:2(9Z,12Z)/20:5(5Z,8Z,11Z,14Z,17Z)): Endoplasmic Reticulum Membrane => Mitochondrial Inner Membrane
PE(18:2(9Z,12Z)/20:5(5Z,8Z,11Z,14Z,17Z)): Endoplasmic Reticulum Membrane <=> Mitochondrial Inner Membrane
PS(18:2(9Z,12Z)/22:0): Endoplasmic Reticulum Membrane => Mitochondrial Inner Membrane
PE(18:2(9Z,12Z)/22:0): Endoplasmic Reticulum Membrane <=> Mitochondrial Inner Membrane
PS(18:2(9Z,12Z)/22:1(13Z)): Endoplasmic Reticulum Membrane => Mitochondrial Inner Membrane
PE(18:2(9Z,12Z)/22:1(13Z)): Endoplasmic Reticulum Membrane <=> Mitochondrial Inner Membrane
PS(18:2(9Z,12Z)/22:2(13Z,16Z)): Endoplasmic Reticulum Membrane => Mitochondrial Inner Membrane
PE(18:2(9Z,12Z)/22:2(13Z,16Z)): Endoplasmic Reticulum Membrane <=> Mitochondrial Inner Membrane
PS(18:2(9Z,12Z)/22:4(7Z,10Z,13Z,16Z)): Endoplasmic Reticulum Membrane => Mitochondrial Inner Membrane
PE(18:2(9Z,12Z)/22:4(7Z,10Z,13Z,16Z)): Endoplasmic Reticulum Membrane <=> Mitochondrial Inner Membrane
PS(18:2(9Z,12Z)/22:5(4Z,7Z,10Z,13Z,16Z)): Endoplasmic Reticulum Membrane => Mitochondrial Inner Membrane
PE(18:2(9Z,12Z)/22:5(4Z,7Z,10Z,13Z,16Z)): Endoplasmic Reticulum Membrane <=> Mitochondrial Inner Membrane
PS(18:2(9Z,12Z)/22:5(7Z,10Z,13Z,16Z,19Z)): Endoplasmic Reticulum Membrane => Mitochondrial Inner Membrane
PE(18:2(9Z,12Z)/22:5(7Z,10Z,13Z,16Z,19Z)): Endoplasmic Reticulum Membrane <=> Mitochondrial Inner Membrane
PS(18:2(9Z,12Z)/22:6(4Z,7Z,10Z,13Z,16Z,19Z)): Endoplasmic Reticulum Membrane => Mitochondrial Inner Membrane
PE(18:2(9Z,12Z)/22:6(4Z,7Z,10Z,13Z,16Z,19Z)): Endoplasmic Reticulum Membrane <=> Mitochondrial Inner Membrane
PS(18:2(9Z,12Z)/24:0): Endoplasmic Reticulum Membrane => Mitochondrial Inner Membrane
PE(18:2(9Z,12Z)/24:0): Endoplasmic Reticulum Membrane <=> Mitochondrial Inner Membrane
PS(18:2(9Z,12Z)/24:1(15Z)): Endoplasmic Reticulum Membrane => Mitochondrial Inner Membrane
PE(18:2(9Z,12Z)/24:1(15Z)): Endoplasmic Reticulum Membrane <=> Mitochondrial Inner Membrane
PS(18:3(6Z,9Z,12Z)/18:3(6Z,9Z,12Z)): Endoplasmic Reticulum Membrane => Mitochondrial Inner Membrane
PE(18:3(6Z,9Z,12Z)/18:3(6Z,9Z,12Z)): Endoplasmic Reticulum Membrane <=> Mitochondrial Inner Membrane
PS(18:3(6Z,9Z,12Z)/18:3(9Z,12Z,15Z)): Endoplasmic Reticulum Membrane => Mitochondrial Inner Membrane
PE(18:3(6Z,9Z,12Z)/18:3(9Z,12Z,15Z)): Endoplasmic Reticulum Membrane <=> Mitochondrial Inner Membrane
PS(18:3(6Z,9Z,12Z)/18:4(6Z,9Z,12Z,15Z)): Endoplasmic Reticulum Membrane => Mitochondrial Inner Membrane
PE(18:3(6Z,9Z,12Z)/18:4(6Z,9Z,12Z,15Z)): Endoplasmic Reticulum Membrane <=> Mitochondrial Inner Membrane
PS(18:3(6Z,9Z,12Z)/20:0): Endoplasmic Reticulum Membrane => Mitochondrial Inner Membrane
PE(18:3(6Z,9Z,12Z)/20:0): Endoplasmic Reticulum Membrane <=> Mitochondrial Inner Membrane
PS(18:3(6Z,9Z,12Z)/20:1(11Z)): Endoplasmic Reticulum Membrane => Mitochondrial Inner Membrane
PE(18:3(6Z,9Z,12Z)/20:1(11Z)): Endoplasmic Reticulum Membrane <=> Mitochondrial Inner Membrane
PS(18:3(6Z,9Z,12Z)/20:2(11Z,14Z)): Endoplasmic Reticulum Membrane => Mitochondrial Inner Membrane
PE(18:3(6Z,9Z,12Z)/20:2(11Z,14Z)): Endoplasmic Reticulum Membrane <=> Mitochondrial Inner Membrane
PS(18:3(6Z,9Z,12Z)/20:3(5Z,8Z,11Z)): Endoplasmic Reticulum Membrane => Mitochondrial Inner Membrane